RHEA:57356: hapalindole-type alkaloid chlorinase

Enzyme classification: EC 1.14.20.14, hapalindole-type alkaloid chlorinase
Equation: hapalindole U + chloride + 2-oxoglutarate + O2 + H(+) = hapalindole G + succinate + CO2 + H2O
Left side:
- hapalindole U: CHEBI:141613; formula C21H24N2, charge 0; SMILES [C-]#[N+][C@@H]1[C@@H]2c3c[nH]c4cccc(c34)C(C)(C)[C@H]2CC[C@]1(C)C=C
- chloride: CHEBI:17996; formula Cl, charge -1; SMILES [Cl-]
- 2-oxoglutarate [2-oxoglutarate(2−)]: CHEBI:16810; formula C5H4O5, charge -2; SMILES O=C([O-])CCC(=O)C(=O)[O-]
- O2 [dioxygen]: CHEBI:15379; formula O2, charge 0; SMILES O=O
- H(+) [hydron]: CHEBI:15378; formula H, charge 1; SMILES [H+]
Right side:
- hapalindole G: CHEBI:141614; formula C21H23ClN2, charge 0; SMILES [C-]#[N+][C@@H]1[C@@H]2c3c[nH]c4cccc(c34)C(C)(C)[C@H]2C[C@@H](Cl)[C@]1(C)C=C
- succinate [succinate(2−)]: CHEBI:30031; formula C4H4O4, charge -2; SMILES O=C([O-])CCC(=O)[O-]
- CO2 [carbon dioxide]: CHEBI:16526; formula CO2, charge 0; SMILES O=C=O
- H2O [water]: CHEBI:15377; formula H2O, charge 0; SMILES O
Reaction SMILES (left to right): [H][C@@]12C3=CNC4=C3C(=CC=C4)C(C)(C)[C@@]1([H])CC[C@](C)(C=C)[C@@H]2[N+]#[C-].[Cl-].O=C([O-])CCC(=O)C(=O)[O-].O=O.[H+]>>[H][C@@]12C3=CNC4=C3C(=CC=C4)C(C)(C)[C@@]1([H])C[C@@H](Cl)[C@](C)(C=C)[C@@H]2[N+]#[C-].O=C([O-])CCC(=O)[O-].O=C=O.[H]O[H]
Status: approved, chemically balanced.
Cross-references: KEGG R12165

Literature: PMID:25218740, PMID:26749394, PMID:27027281
